Melanin (cpd12744) in ModelSEED biochemistry

formula C18H10N2O4, charge 0, mass 0.0; SMILES Cc1c(=O)c(=O)c2c3c[nH]c4c(C)c(=O)c(=O)c(c5c[nH]c1c52)c43; InChIKey XUMBMVFBXHLACL-UHFFFAOYSA-N

KEGG C05606; MetaCyc MELANIN; BiGG melanin

Formed in:
- O2 + Indole-5,6-quinone <=> H2O + Melanin (rxn06809)
- DHICA <=> Melanin (rxn07120, EC 1.14.18.-)